Caption: ( A) Calcium reabsorption from the PT occurs primarily by a paracellular route, likely mediated by claudin-2 (CLDN2). This is dependent on transcellular sodium reabsorption, driven by the sodium proton exchanger (NHE3) and sodium potassium ATPases. The reabsorption of sodium generates an osmotic gradient for water reabsorption, which in turn drags other solutes (including calcium) in a process known as solvent drag (top junction). In the late PT, the calcium concentration gradient favours reabsorption (from apical to basolateral) as the majority of sodium and water reabsorption occurs in the early PT (bottom junction). The transcellular calcium reabsorption pathway, present in late PT, is illustrated as a dashed line. ( B) Parathyroid hormone (PTH) in the PT decreases calcium reabsorption by attenuating its driving force. PTH in both the tubular fluid and the blood binds its receptor (PTHR), which is expressed on both apical and basolateral membranes. This activates the downstream messengers protein kinase A (PKA) and protein kinase C (PKC). Note that apical PTHR preferentially activates PKC. Both pathways inhibit NHE3 activity and reduce abundance, but only PKC inhibits Na +/K + ATPase activity. PTH also reduces tight-junction permeability in the PT and enhances active vitamin D 3synthesis. In contrast, fibroblast growth factor 23 (FGF23) reduces active vitamin D 3 levels.
Paper: Effects of phospho- and calciotropic hormones on electrolyte transport in the proximal tubule. Justin J. Lee, et al. F1000Res. 2017;6:1797. PMC5627579, Figure 2
Pathway figure: Proximal tubule (PT) calcium (Ca 2+) reabsorption
